2-amino-3-carboxymuconate semialdehyde degradation to glutaryl-CoA

Organism: Homo sapiens
Source: HumanCyc (Pathway Commons 12) PWY-5652

This is the lower part of the aerobic trp degradation pathway also known as the L-kynurenine pathway, which is the major route of L-tryptophan degradation in mammals. For the full pathway and more information, please see tryptophan degradation III (eukaryotic).

Steps in order:

1. aminocarboxymuconate semialdehyde → CO2 + 2-aminomuconate semialdehyde
This enzyme decarboxylates aminocarboxymuconate semialdehyde to 2-aminomuconate semialdehyde. This unstable product can spontaneously cyclize to picolinate (see pathway pwy-6309). The synonym picolinic acid carboxylase reflects this conversion.
aminocarboxymuconate semialdehyde → 2-aminomuconate semialdehyde + CO2
Compartment: cytosol
Catalyst: 2-amino-3-carboxymuconate-6-semialdehyde decarboxylase (ACMSD); activated by Co2+; activated by Fe2+; inhibited by Fe3+; inhibited by Cd2+; inhibited by picolinate; inhibited by quinolinate; inhibited by kynurenate; inhibited by Zn2+; inhibited by Cr3+ (EC 4.1.1.45)
Where:
  picolinate = picolinic acid
  kynurenate = kynurenic acid
  Cr3+ = chromium(3+)
References, PMID: 12140278, 17288562
Next: step 2

2. 2-aminomuconate semialdehyde + NAD+ + H2O → 2-aminomuconate + NADH + 2 H+
2-aminomuconate semialdehyde + H2O + NAD+ → 2-aminomuconate + NADH + 2 H+
Compartment: cytosol
EC 1.2.1.32
Next: step 3

3. 2-aminomuconate + NADH + H2O + H+ → 2-oxoadipate + ammonia + NAD+
2-aminomuconate + NADH + H+ + H2O → ammonia + 2-oxoadipate + NAD+
Compartment: cytosol
Next: step 4

4. 2-oxoadipate + coenzyme A + NAD+ → CO2 + glutaryl-CoA + NADH
coenzyme A + 2-oxoadipate + NAD+ → NADH + CO2 + glutaryl-CoA
Compartment: cytosol

Members (1): ACMSD